NAD salvage pathway V
Organism: Saccharomyces cerevisiae. WikiPathways WP171.
Classified as: classic metabolic pathway; nicotinamide adenine dinucleotide biosynthesis, the salvage pathway

Nicotinamide adenine dinucleotide (NAD) is an essential cofactor for cellular redox reactions and energy metabolism. NAD also has been shown to be an important substrate in a variety of biological processes, including transcriptional regulation, DNA repair, calcium-dependent signaling pathways, calorie-restriction-mediated life-span extension and age-associated diseases. NAD appears to affect these processes by regulating the Sir2p family of NAD-dependent deacetylases.
In addition to NAD biosynthesis pathways, there are four additional pathways for synthesizing NAD in yeast: two salvage pathways from the vitamin precursor nicotinamide riboside (NR) and two salvage pathways from nicotinic acid riboside (NaR). Three of these salvage pathways converge first with the NAD salvage pathway and then with the de novo pathway, while the fourth, the NR salvage pathway I, is independent of both of these pathways. In the NR salvage pathway I, NR is phosphorylated to nicotinamide mononucleotide by the kinase Nrk1p, and then adenylated to NAD by Nma1p or Nma2p.cYeast have a second NR salvage pathway (NR salvage pathway II) that is independent of Nrk1p; in NR salvage pathway II NR is split into a ribosyl product and nicotinamide, which is subsequently converted to NAD via enzymes of the NAD salvage pathway and de novo pathway. The initial steps in the two NaR salvage pathways are similar to those of the NR salvage pathways and are catalyzed by the same enzymes; Nrk1p catalyzes the first step in the NR and NaR salvage pathways I and Urh1p and Pnp1p catalyze the first steps of the NR and NaR salvage pathways II.

Description adapted from yeastgenome.org.

Steps of the pathway (the order is not curated; it follows the arrows of the diagram):
1. [NAD salvage pathway IV (from nicotinamide riboside)] leads to NAD
2. NAD + (H₂O, a [histone]-N6-acetyl-L-lysine) is converted to nicotinamide + (2''-O-acetyl-ADP-ribose, a [histone]-L-lysine) (catalysed by SIR2)
3. nicotinamide + H₂O is converted to nicotinate + NH₃ (catalysed by PNC1)
4. nicotinate + (H₂O, 5-phospho-α-D-ribose 1-diphosphate, ATP) is converted to β-nicotinate D-ribonucleotide + (ADP, pyrophosphate, phosphate) (catalysed by NPT1)
5. β-nicotinate D-ribonucleotide + (H⁺, ATP) is converted to nicotinate adenine dinucleotide + pyrophosphate (catalysed by (NMA1, NMA2))
6. nicotinate adenine dinucleotide + (H₂O, ATP, L-glutamine) is converted to NAD + (AMP, L-glutamate, pyrophosphate, H⁺) (catalysed by QNS1)
7. [nicotinamide riboside salvage pathway II] leads to nicotinamide
8. [nicotinate riboside salvage pathway II] leads to nicotinate
9. ([NAD de novo biosynthesis II (from tryptophan)], [nicotinate riboside salvage pathway I]) leads to β-nicotinate D-ribonucleotide

Gene products (6): NPT1, PNC1, QNS1, NMA1, NMA2, SIR2

Small molecules: AMP (CHEBI:456215), H₂O (CHEBI:15377), nicotinate adenine dinucleotide (CHEBI:58437), β-nicotinate D-ribonucleotide (ChEBI 57502), NH₃ (CHEBI:16134), NAD (CHEBI:15846), L-glutamate (CHEBI:29985), a [histone]-N6-acetyl-L-lysine (KEGG C01997), ADP (CAS 58-64-0), pyrophosphate (CAS 2466-09-3), nicotinamide (CAS 98-92-0), nicotinate (CHEBI:32544), 5-phospho-α-D-ribose 1-diphosphate (ChEBI 58017), phosphate (CAS 14265-44-2), ATP (CAS 1927-31-7), H⁺ (CHEBI:15378), L-glutamine (ChEBI 58359), 2''-O-acetyl-ADP-ribose (CHEBI:83767), a [histone]-L-lysine (KEGG Compound C02415)

Linked pathways: NAD salvage pathway IV (from nicotinamide riboside); NAD de novo biosynthesis II (from tryptophan); nicotinate riboside salvage pathway II; nicotinamide riboside salvage pathway II; nicotinate riboside salvage pathway I
References:
- NAD salvage pathway V (PNC V cycle) YeastPathways. URL https://pathway.yeastgenome.org/YEAST/NEW-IMAGE?type=PATHWAY&object=PWY3O-4107
- Anderson RM et al. (2003) Nicotinamide and PNC1 govern lifespan extension by calorie restriction in Saccharomyces cerevisiae. Nature. PMID 12736687
- Lin SJ et al. (2003) Nicotinamide adenine dinucleotide, a metabolic regulator of transcription, longevity and disease. Curr Opin Cell Biol. PMID 12648681
- Bedalov A et al. (2003) NAD+-dependent deacetylase Hst1p controls biosynthesis and cellular NAD+ levels in Saccharomyces cerevisiae. Mol Cell Biol. PMID 12972620
- PREISS J et al. (1957) Enzymatic synthesis of nicotinamide mononucleotide. J Biol Chem. PMID 13416279
- PREISS J et al. (1958) Biosynthesis of diphosphopyridine nucleotide. I. Identification of intermediates. J Biol Chem. PMID 13563526
- Bieganowski P et al. (2004) Discoveries of nicotinamide riboside as a nutrient and conserved NRK genes establish a Preiss-Handler independent route to NAD+ in fungi and humans. Cell. PMID 15137942
- Belenky P et al. (2007) Nicotinamide riboside promotes Sir2 silencing and extends lifespan via Nrk and Urh1/Pnp1/Meu1 pathways to NAD+. Cell. PMID 17482543
- Tempel W et al. (2007) Nicotinamide riboside kinase structures reveal new pathways to NAD+. PLoS Biol. PMID 17914902